Interactions of differentially expressed transcription factors with key genes in the flavonoid biosynthetic pathway
Integrative metabolomics and transcriptomics profiling reveals differential expression of flavonoid synthesis in Ophiopogon japonicus (L. f.) Ker-Gawl. in adaptation to drought. Tingting Cheng, et al. PLoS One. 2025;20(1). PMC11706389, F11

Co-expression networks connecting structural genes in flavonoid biosynthesis (circles) with TFs (diamonds)

Possible Homo sapiens genes, matched automatically to the figure's text: PAM, LRIT1, SHCBP1, IL6, XK, NLRP1, MYB, LYST
